Relations of Homo sapiens SNORD116-21 in Comparative Toxicogenomics Database, through Pathway Commons

SNORD116-21 is affected by 17beta-estradiol [PMID 26248216]; benzo[a]pyrene [PMID 27901495]; bisphenol A [PMID 26248216]; cisplatin [PMID 27392435].